Automatic matches of the figure's words to Homo sapiens gene names (unchecked): IL7R, MTOR, TSC2, TSC1

Caption: (A) IL-7 stimulation triggers PI3K-Akt activation in naïve CD8+ T cells, which followed by FoxO1/FoxO3a phosphorylation. FoxO1/FoxO3a phosphorylation leads to their translocation into the cytoplasm from the nucleus, in this regard, naïve CD8+ T cell survival was maintained as the pro-apoptotic Bim expression was turned off. (B) Absence of TSC1 causes hyper-activation of mTOR which leads to suppression of PI3K-Akt signaling pathway. IL-7 stimulation of Akt activation is compromised in Tsc1 KO naïve T cells and thus Akt-dependent phosphorylation of FoxO1/FoxO3a is decreased. The accumulation of FoxO1/FoxO3a in the nucleus drives the pro-apoptotic Bim expression which promotes naïve CD8+ T cell death.
Paper: TSC1/2 Signaling Complex Is Essential for Peripheral Naïve CD8+ T Cell Survival and Homeostasis in Mice. Lianjun Zhang, et al. PLoS One. 2012;7(2):e30592. PMC3283604, F6
Pathway figure: TSC1/2 Signaling Complex Is Essential for Peripheral Naïve CD8+ T Cell Survival and Homeostasis in Mice
